Organism: Homo sapiens
Source: iPTMnet

Substrates (phosphorylation sites) (1):
- CLSPN (claspin): S984 (SIGNOR); PMID 18082599

Enzyme: PI4K2A (phosphatidylinositol 4-kinase type 2 alpha)
